KDM1B: pathway-derived functional interactions
Reactome functional interaction network. Organism: Homo sapiens.

KDM1B is functionally linked, without direction, to [same complex, shared input] GPS2, NR1H2, NR1H3, RXRA, RXRB.
KDM1B is functionally linked, without direction, to [same complex] ASXL1, ASXL2, BAP1, FOXK1, FOXK2, HCFC1, MBD5, MBD6.